hydrogen dehydrogenase [NAD(P)+]
EC 1.12.1.5
Class: Oxidoreductases > Acting on hydrogen as donor > With NAD+ or NADP+ as acceptor
Systematic name: hydrogen:NAD(P)+ oxidoreductase
Also called: hydrogenase II (ambiguous)

Reaction:
H2 + NAD(P)+ = H+ + NAD(P)H

Reactions in KEGG:
Hydrogen + NAD+ <=> NADH + H+ (R00700)
Hydrogen + NADP+ <=> NADPH + H+ (R07181)

Substrates:
H2; NAD+; NADP+

Products:
H+; NADH; NADPH

Comment:
A nickel, iron, iron-sulfur protein. The enzyme from the archaeon Pyrococcus furiosus is part of a heterotetrameric complex where the alpha and delta subunits function as a hydrogenase while the beta and gamma subunits function as sulfur reductase (EC 1.12.98.4, sulfhydrogenase). Different from EC 1.12.1.3, hydrogen dehydrogenase (NADP+).

Orthologs:
sulfhydrogenase subunit alpha (hydA, K17993)
sulfhydrogenase subunit delta (hydD, K17994)

History:
EC 1.12.1.5 created 2013

References:
Ma K et al. Characterization of hydrogenase II from the hyperthermophilic archaeon Pyrococcus furiosus and assessment of its role in sulfur reduction. J Bacteriol 182:1864-71 (2000) PMID:10714990
